EC 1.1.1.201: 7beta-hydroxysteroid dehydrogenase (NADP(+))

Other names: NADP-dependent 7beta-hydroxysteroid dehydrogenase
Class: Oxidoreductases (EC 1.-.-.-) > Acting on the CH-OH group of donors (EC 1.1.-.-) > With NAD(+) or NADP(+) as acceptor (EC 1.1.1.-)
Reaction catalysed:
- a 7beta-hydroxysteroid + NADP(+) = a 7-oxosteroid + NADPH + H(+)
Rhea reactions: a 7beta-hydroxysteroid + NADP(+) = a 7-oxosteroid + NADPH + H(+) (RHEA:20233)
Comments:
- Catalyzes the oxidation of the 7beta-hydroxy group of bile acids such as ursodeoxycholate.
Pathways recorded on its proteins:
- Steroid metabolism (5)

Swiss-Prot proteins (13 in 13 organisms):
- Bos taurus (Bovine): Q8HZJ8
- Cavia porcellus (Guinea pig): HSD11B1 (Q6QLL4)
- Clostridium sardiniense (Clostridium absonum): hdhb (G9FRD6)
- Collinsella aerofaciens (strain ATCC 25986 / DSM 3979 / JCM 10188 / KCTC 3647 / NCTC 11838 / VPI 1003): COLAER_02088 (A4ECA9)
- Homo sapiens (Human): HSD11B1 (P28845)
- Mediterraneibacter gnavus (Ruminococcus gnavus): R9UAM1
- Mediterraneibacter gnavus (strain ATCC 29149 / DSM 114966 / JCM 6515 / VPI C7-9) (Ruminococcus gnavus): RUMGNA_02585 (A7B4V1)
- Mesocricetus auratus (Golden hamster): HSD11B1 (Q6R0J2)
- Mus musculus (Mouse): Hsd11b1 (P50172)
- Oryctolagus cuniculus (Rabbit): HSD11B1 (Q7M3I4)
- Ovis aries (Sheep): HSD11B1 (P51975)
- Rattus norvegicus (Rat): Hsd11b1 (P16232)
- Saimiri sciureus (Common squirrel monkey): HSD11B1 (Q29608)
